Arsenic (part 3 of 8)
Mus musculus, Comparative Toxicogenomics Database, MeSH D001151

- [Cadmium co-treated with Arsenic co-treated with Mercury co-treated with Diclofenac co-treated with flumequine] results in decreased expression of GPX1 mRNA (PMID 38945390)
- Sodium Selenite promotes the reaction [[Cadmium co-treated with Arsenic co-treated with Mercury co-treated with Diclofenac co-treated with flumequine] results in decreased expression of GPX1 mRNA] (PMID 38945390)
- [Cadmium co-treated with Arsenic co-treated with Mercury co-treated with Diclofenac co-treated with flumequine] results in increased expression of GPX3 mRNA (PMID 38945390)
- Sodium Selenite promotes the reaction [[Cadmium co-treated with Arsenic co-treated with Mercury co-treated with Diclofenac co-treated with flumequine] results in increased expression of GPX3 mRNA] (PMID 38945390)
- salvianolic acid A inhibits the reaction [[sodium arsenite results in increased abundance of Arsenic] which results in decreased expression of GPX4 protein] (PMID 37879473)
- [sodium arsenite results in increased abundance of Arsenic] which results in decreased expression of GPX4 protein (PMID 37879473)
- [Sodium Selenite co-treated with Cadmium co-treated with Arsenic co-treated with Mercury co-treated with Diclofenac co-treated with flumequine] results in decreased expression of GPX4 mRNA (PMID 38945390)
- [sodium arsenite results in increased abundance of Arsenic] which affects the expression of GREM1 mRNA (PMID 38310360)
- [sodium arsenite results in increased abundance of Arsenic] which results in decreased expression of GREM1 mRNA (PMID 35378173)
- [Arsenic co-treated with Fluorides] results in decreased expression of GRIA1 protein (PMID 37482551)
- [Arsenic co-treated with Fluorides] results in increased expression of GRIN2A protein (PMID 37482551)
- [Arsenic co-treated with Fluorides] results in decreased expression of GRIN2B protein (PMID 37482551)
- epigallocatechin gallate inhibits the reaction [[sodium arsenite results in increased abundance of Arsenic] which results in decreased activity of GSR protein] (PMID 31350662)
- Metformin inhibits the reaction [[sodium arsenate results in increased abundance of Arsenic] which results in decreased expression of GSR protein] (PMID 37759824)
- NFE2L2 protein affects the reaction [Arsenic results in increased expression of GSR mRNA] (PMID 35523338)
- NFE2L2 protein affects the reaction [Arsenic results in increased expression of GSR protein] (PMID 35523338)
- Resveratrol inhibits the reaction [[sodium arsenate results in increased abundance of Arsenic] which results in decreased expression of GSR protein] (PMID 37759824)
- [sodium arsenate results in increased abundance of Arsenic] which results in decreased expression of GSR protein (PMID 37759824)
- [sodium arsenite results in increased abundance of Arsenic] which results in decreased activity of GSR protein (PMID 31350662)
- NFE2L2 protein affects the reaction [Arsenic results in increased expression of GSS mRNA] (PMID 35523338)
- NFE2L2 protein affects the reaction [Arsenic results in increased expression of GSS protein] (PMID 35523338)
- [sodium arsenite results in increased abundance of Arsenic] inhibits the reaction [Lipopolysaccharides results in increased expression of H2 protein] (PMID 33049506)
- GW 4064 affects the reaction [Arsenic results in decreased expression of H2AX protein] (PMID 37888683)
- [sodium arsenite results in increased abundance of Arsenic] which results in decreased secretion of HEXB protein (PMID 37527016)
- [sodium arsenite results in increased abundance of Arsenic] which results in decreased secretion of HMCN1 protein (PMID 37527016)
- [Cadmium co-treated with Arsenic co-treated with Mercury co-treated with Diclofenac co-treated with flumequine] results in increased expression of HMGCR mRNA (PMID 38945390)
- Sodium Selenite inhibits the reaction [[Cadmium co-treated with Arsenic co-treated with Mercury co-treated with Diclofenac co-treated with flumequine] results in increased expression of HMGCR mRNA] (PMID 38945390)
- [[lead acetate results in increased abundance of Lead] co-treated with [sodium arsenite results in increased abundance of Arsenic]] results in decreased expression of HMGCS1 mRNA (PMID 38157908)
- [[lead acetate results in increased abundance of Lead] co-treated with [sodium arsenite results in increased abundance of Arsenic]] results in decreased expression of HMGCS1 protein (PMID 38157908)
- [sodium arsenite results in increased abundance of Arsenic] which affects the expression of HMGCS1 mRNA (PMID 38157908)
- [sodium arsenite results in increased abundance of Arsenic] which results in decreased expression of HMGCS1 protein (PMID 38157908)
- [Cadmium co-treated with Arsenic co-treated with Mercury co-treated with Diclofenac co-treated with flumequine] results in increased expression of HMOX1 mRNA (PMID 38945390)
- ferulic acid inhibits the reaction [[sodium arsenite results in increased abundance of Arsenic] which results in decreased expression of HMOX1 protein] (PMID 38881217)
- [[lead acetate results in increased abundance of Lead] co-treated with [sodium arsenite results in increased abundance of Arsenic]] results in increased expression of HMOX1 mRNA (PMID 38157908)
- [[lead acetate results in increased abundance of Lead] co-treated with [sodium arsenite results in increased abundance of Arsenic]] results in increased expression of HMOX1 protein (PMID 38157908)
- NFE2L2 mRNA affects the reaction [Arsenic results in increased expression of HMOX1 mRNA] (PMID 23000044)
- P5091 inhibits the reaction [Arsenic results in increased expression of HMOX1 protein] (PMID 35821281)
- rhein promotes the reaction [Arsenic results in increased expression of HMOX1 protein] (PMID 38723480)
- [sodium arsenite results in increased abundance of Arsenic] promotes the reaction [Lipopolysaccharides results in increased expression of HMOX1 protein] (PMID 33049506)
- [[sodium arsenite results in increased abundance of Arsenic] which co-treated with Dietary Fats] results in decreased expression of HMOX1 mRNA (PMID 31238026)
- [sodium arsenite results in increased abundance of Arsenic] which results in decreased expression of HMOX1 protein (PMID 38881217)
- [sodium arsenite results in increased abundance of Arsenic] which results in increased expression of HMOX1 protein (PMID 33049506, 33213951)
- [Sodium Selenite co-treated with Cadmium co-treated with Arsenic co-treated with Mercury co-treated with Diclofenac co-treated with flumequine] results in increased expression of HMOX1 mRNA (PMID 38945390)
- zinc protoporphyrin inhibits the reaction [[sodium arsenite results in increased abundance of Arsenic] promotes the reaction [Lipopolysaccharides results in increased expression of HMOX1 protein]] (PMID 33049506)
- Arsenic inhibits the reaction [NR3C1 protein binds to HRAS promoter] (PMID 21784148)
- Arsenic inhibits the reaction [[NR3C1 protein binds to HRAS promoter] which results in increased expression of HRAS mRNA] (PMID 21784148, 21784148)
- Arsenic inhibits the reaction [[NR3C1 protein binds to HRAS promoter] which results in increased expression of HRAS protein] (PMID 21784148, 21784148)
- [HSPA1A protein co-treated with HSPA1B protein] results in decreased susceptibility to Arsenic (PMID 9820195)
- [[lead acetate results in increased abundance of Lead] co-treated with [sodium arsenite results in increased abundance of Arsenic]] results in increased expression of HSPB1 mRNA (PMID 38157908)
- [[lead acetate results in increased abundance of Lead] co-treated with [sodium arsenite results in increased abundance of Arsenic]] results in increased expression of HSPB1 protein (PMID 38157908)
- [sodium arsenite results in increased abundance of Arsenic] inhibits the reaction [Lipopolysaccharides results in increased expression of ICAM1 mRNA] (PMID 33049506)
- [[sodium arsenite results in increased abundance of Arsenic] which co-treated with Dietary Fats] results in increased expression of ICAM1 protein (PMID 31238026)
- [sodium arsenite results in increased abundance of Arsenic] which results in increased expression of ICAM1 protein (PMID 31238026)
- [sodium arsenite results in increased abundance of Arsenic] which results in decreased expression of IDI1 mRNA (PMID 32045263)
- [sodium arsenite results in increased abundance of Arsenic] which results in decreased expression of IFNG mRNA (PMID 33148380, 39750044)
- [sodium arsenite results in increased abundance of Arsenic] which results in increased expression of IFNG mRNA (PMID 30889423)
- [sodium arsenite results in increased abundance of Arsenic] which results in increased expression of IFNG protein (PMID 33739591)
- Arsenic promotes the reaction [KDM6A protein binds to IGF2R promoter] (PMID 38299738)
- [Tetradecanoylphorbol Acetate co-treated with 9,10-Dimethyl-1,2-benzanthracene] promotes the reaction [Arsenic results in increased expression of IGF2R mRNA] (PMID 38299738)
- IKBKB protein affects the susceptibility to Arsenic (PMID 20159942)
- [sodium arsenite results in increased abundance of Arsenic] which results in decreased expression of IL10 mRNA (PMID 30889423)
- [sodium arsenite results in increased abundance of Arsenic] inhibits the reaction [Lipopolysaccharides results in increased expression of IL12B mRNA] (PMID 33049506)
- [sodium arsenite results in increased abundance of Arsenic] which results in increased expression of IL12B mRNA (PMID 30889423)
- zinc protoporphyrin promotes the reaction [[sodium arsenite results in increased abundance of Arsenic] inhibits the reaction [Lipopolysaccharides results in increased expression of IL12B mRNA]] (PMID 33049506)
- Curcumin inhibits the reaction [[sodium arsenite results in increased abundance of Arsenic] which results in decreased expression of IL17A mRNA] (PMID 39750044)
- [sodium arsenite results in increased abundance of Arsenic] which results in decreased expression of IL17A mRNA (PMID 39750044)
- [sodium arsenite results in increased abundance of Arsenic] inhibits the reaction [Lipopolysaccharides results in increased expression of IL1B mRNA] (PMID 33049506)
- [sodium arsenite results in increased abundance of Arsenic] inhibits the reaction [Lipopolysaccharides results in increased secretion of IL1B protein] (PMID 33049506)
- [[sodium arsenite results in increased abundance of Arsenic] which co-treated with Dietary Fats] results in increased expression of IL1B protein (PMID 31238026)
- [sodium arsenite results in increased abundance of Arsenic] which results in increased expression of IL1B protein (PMID 31238026, 32226249)
- [sodium arsenite results in increased abundance of Arsenic] which results in increased secretion of IL1B protein (PMID 30889423)
- [sodium arsenite results in increased abundance of Arsenic] which affects the expression of IL22 mRNA (PMID 30889423)
- [sodium arsenite results in increased abundance of Arsenic] which results in decreased expression of IL22 mRNA (PMID 33148380)
- [sodium arsenite results in increased abundance of Arsenic] inhibits the reaction [Lipopolysaccharides results in increased expression of IL23A mRNA] (PMID 33049506)
- [sodium arsenite results in increased abundance of Arsenic] inhibits the reaction [Lipopolysaccharides results in increased secretion of IL23A protein] (PMID 33049506)
- [sodium arsenite results in increased abundance of Arsenic] which affects the expression of IL23A mRNA (PMID 30889423)
- zinc protoporphyrin inhibits the reaction [[sodium arsenite results in increased abundance of Arsenic] inhibits the reaction [Lipopolysaccharides results in increased expression of IL23A mRNA]] (PMID 33049506)
- zinc protoporphyrin inhibits the reaction [[sodium arsenite results in increased abundance of Arsenic] inhibits the reaction [Lipopolysaccharides results in increased secretion of IL23A protein]] (PMID 33049506)
- Curcumin inhibits the reaction [[sodium arsenite results in increased abundance of Arsenic] which results in increased expression of IL4 mRNA] (PMID 39750044)
- [sodium arsenite results in increased abundance of Arsenic] which results in decreased expression of IL4 mRNA (PMID 30889423, 33148380)
- [sodium arsenite results in increased abundance of Arsenic] which results in increased expression of IL4 mRNA (PMID 39750044)
- Metformin inhibits the reaction [[sodium arsenate results in increased abundance of Arsenic] which results in increased expression of IL6 protein] (PMID 37759824)
- Minocycline inhibits the reaction [[sodium arsenite results in increased abundance of Arsenic] which results in increased secretion of IL6 protein] (PMID 35351628)
- MIR129 mRNA affects the reaction [[sodium arsenite results in increased abundance of Arsenic] which results in increased secretion of IL6 protein] (PMID 34952004)
- Resveratrol inhibits the reaction [[sodium arsenate results in increased abundance of Arsenic] which results in increased expression of IL6 protein] (PMID 37759824)
- [sodium arsenate results in increased abundance of Arsenic] which results in increased expression of IL6 protein (PMID 37759824)
- [sodium arsenite results in increased abundance of Arsenic] inhibits the reaction [Lipopolysaccharides results in increased expression of IL6 mRNA] (PMID 33049506)
- [sodium arsenite results in increased abundance of Arsenic] which results in increased expression of IL6 mRNA (PMID 35777461)
- [sodium arsenite results in increased abundance of Arsenic] which results in increased secretion of IL6 protein (PMID 34952004, 35351628, 35777461)
- zinc protoporphyrin inhibits the reaction [[sodium arsenite results in increased abundance of Arsenic] inhibits the reaction [Lipopolysaccharides results in increased expression of IL6 mRNA]] (PMID 33049506)
- zinc protoporphyrin inhibits the reaction [[sodium arsenite results in increased abundance of Arsenic] inhibits the reaction [Lipopolysaccharides results in increased secretion of IL6 protein]] (PMID 33049506)
- [sodium arsenite results in increased abundance of Arsenic] which results in decreased expression of IMPA2 mRNA (PMID 32045263)
- GW 4064 affects the reaction [Arsenic results in decreased expression of INPP1 protein] (PMID 37888683)
- Arsenic inhibits the reaction [INS1 protein affects the localization of SLC2A4 protein] (PMID 39098089)
- Arsenic inhibits the reaction [INS1 protein results in increased uptake of 2-(N-(7-nitrobenz-2-oxa-1,3-diazol-4-yl)amino)-2-deoxyglucose] (PMID 39098089)
- [LEPR protein affects the susceptibility to Arsenic] which affects the expression of INS1 protein (PMID 37131019)
- [sodium arsenite results in increased abundance of Arsenic] which results in decreased expression of INS1 protein (PMID 32226249)
- SPD-304 inhibits the reaction [Arsenic inhibits the reaction [INS1 protein affects the localization of SLC2A4 protein]] (PMID 39098089)
- [LEPR protein affects the susceptibility to Arsenic] which affects the expression of INS2 protein (PMID 37131019)
- [sodium arsenite results in increased abundance of Arsenic] which results in decreased expression of INS2 protein (PMID 32226249)
- salvianolic acid A inhibits the reaction [[sodium arsenite results in increased abundance of Arsenic] which results in increased expression of IREB2 protein] (PMID 37879473)
- [sodium arsenite results in increased abundance of Arsenic] which results in increased expression of IREB2 protein (PMID 37879473)
- SPD-304 inhibits the reaction [Arsenic results in increased phosphorylation of IRS1 protein] (PMID 39098089)
- [LEPR protein affects the susceptibility to Arsenic] which affects the expression of IRS2 mRNA (PMID 37131019)
- Curcumin inhibits the reaction [[sodium arsenite results in increased abundance of Arsenic] which results in increased phosphorylation of JAK2 protein] (PMID 39750044)
- [sodium arsenite results in increased abundance of Arsenic] which results in increased phosphorylation of JAK2 protein (PMID 39750044)
- KEAP1 protein affects the susceptibility to Arsenic (PMID 19808700)
- NFE2L2 protein affects the reaction [Arsenic results in increased expression of KRT20 mRNA] (PMID 36720308)
- [sodium arsenite results in increased abundance of Arsenic] which results in decreased secretion of KRT42 protein (PMID 37527016)
- Metformin inhibits the reaction [[sodium arsenate results in increased abundance of Arsenic] which results in increased expression of LCAT mRNA] (PMID 37759824)
- Resveratrol inhibits the reaction [[sodium arsenate results in increased abundance of Arsenic] which results in increased expression of LCAT mRNA] (PMID 37759824)
- [sodium arsenate results in increased abundance of Arsenic] which results in increased expression of LCAT mRNA (PMID 37759824)
- [lead acetate results in increased abundance of Lead] promotes the reaction [[sodium arsenite results in increased abundance of Arsenic] which results in decreased expression of LDHA mRNA] (PMID 38157908)
- [lead acetate results in increased abundance of Lead] promotes the reaction [[sodium arsenite results in increased abundance of Arsenic] which results in decreased expression of LDHA protein] (PMID 38157908)
- [sodium arsenite results in increased abundance of Arsenic] which results in decreased expression of LDHA mRNA (PMID 38157908)
- [sodium arsenite results in increased abundance of Arsenic] which results in decreased expression of LDHA protein (PMID 38157908)
- LEPR protein affects the susceptibility to Arsenic (PMID 37131019)
- [LEPR protein affects the susceptibility to Arsenic] which affects the abundance of Glycogen (PMID 37131019)
- [LEPR protein affects the susceptibility to Arsenic] which affects the expression of MIR122 mRNA (PMID 37131019)
- [LEPR protein affects the susceptibility to Arsenic] which affects the expression of MIR181A-1 mRNA (PMID 37131019)
- [LEPR protein affects the susceptibility to Arsenic] which affects the expression of MIR22 mRNA (PMID 37131019)
- [LEPR protein affects the susceptibility to Arsenic] which affects the expression of PTPN1 mRNA (PMID 37131019)
- [LEPR protein affects the susceptibility to Arsenic] which affects the expression of SIRT1 mRNA (PMID 37131019)
- [LEPR protein affects the susceptibility to Arsenic] which affects the expression of SLC2A4 mRNA (PMID 37131019)
- [sodium arsenite results in increased abundance of Arsenic] which results in decreased expression of LIPG mRNA (PMID 32045263)
- [[lead chloride results in increased abundance of Lead] co-treated with [sodium arsenite results in increased abundance of Arsenic]] results in increased expression of MAOA protein (PMID 32179164)
- [[sodium arsenite results in increased abundance of Arsenic] which co-treated with Benzo(a)pyrene] results in increased phosphorylation of MAPK1 protein (PMID 32062438)
- [sodium arsenite results in increased abundance of Arsenic] which results in increased phosphorylation of MAPK1 protein (PMID 30889423)
- U 0126 inhibits the reaction [Arsenic results in increased phosphorylation of MAPK1 protein] (PMID 38299738)
- [[sodium arsenite results in increased abundance of Arsenic] which co-treated with Benzo(a)pyrene] results in increased phosphorylation of MAPK3 protein (PMID 32062438)
- [sodium arsenite results in increased abundance of Arsenic] which results in increased phosphorylation of MAPK3 protein (PMID 30889423)
- U 0126 inhibits the reaction [Arsenic results in increased phosphorylation of MAPK3 protein] (PMID 38299738)
- Arsenic results in increased expression of and results in increased phosphorylation of MAPK8 protein (PMID 39098089)
- [sodium arsenite results in increased abundance of Arsenic] inhibits the reaction [Lipopolysaccharides results in increased phosphorylation of MAPK8 protein] (PMID 33049506)
- [sodium arsenite results in increased abundance of Arsenic] which results in decreased phosphorylation of MAPK8 protein (PMID 33049506)
- SPD-304 inhibits the reaction [Arsenic results in increased expression of and results in increased phosphorylation of MAPK8 protein] (PMID 39098089)
- Arsenic results in increased expression of and results in increased phosphorylation of MAPK9 protein (PMID 39098089)
- SPD-304 inhibits the reaction [Arsenic results in increased expression of and results in increased phosphorylation of MAPK9 protein] (PMID 39098089)
- [[sodium arsenite results in increased abundance of Arsenic] which co-treated with Benzo(a)pyrene] results in increased expression of MCL1 protein (PMID 32802178)
- [sodium arsenite results in increased abundance of Arsenic] which results in decreased expression of ME1 mRNA (PMID 32045263)
- [sodium arsenite results in increased abundance of Arsenic] which results in increased expression of MIR106B mRNA (PMID 34952004)
- MIR129 mRNA affects the reaction [[sodium arsenite results in increased abundance of Arsenic] which results in increased secretion of TNF protein] (PMID 34952004)
- [sodium arsenite results in increased abundance of Arsenic] which results in decreased methylation of MIR129 promoter (PMID 34952004)
- [sodium arsenite results in increased abundance of Arsenic] which results in increased expression of MIR129 mRNA (PMID 34952004)
- [sodium arsenite results in increased abundance of Arsenic] which results in decreased expression of MIR135B mRNA (PMID 34952004)
- [sodium arsenite results in increased abundance of Arsenic] which results in decreased expression of MIR155 mRNA (PMID 34952004)
- [sodium arsenite results in increased abundance of Arsenic] which results in increased expression of MIR1928 mRNA (PMID 34952004)
- [sodium arsenite results in increased abundance of Arsenic] which results in decreased expression of MIR1932 mRNA (PMID 34952004)
- [sodium arsenite results in increased abundance of Arsenic] which results in decreased expression of MIR1934 mRNA (PMID 34952004)
- [sodium arsenite results in increased abundance of Arsenic] which results in decreased expression of MIR1951 mRNA (PMID 34952004)
- [sodium arsenite results in increased abundance of Arsenic] which results in decreased expression of MIR1953 mRNA (PMID 34952004)
- [sodium arsenite results in increased abundance of Arsenic] which results in increased expression of MIR200A mRNA (PMID 34952004)
- [Arsenic co-treated with Cadmium co-treated with Lead] results in increased expression of MIR222 mRNA (PMID 31769258)
- [sodium arsenite results in increased abundance of Arsenic] which results in increased expression of MIR28 mRNA (PMID 34952004)
- [sodium arsenite results in increased abundance of Arsenic] which results in decreased expression of MIR28A mRNA (PMID 34952004)
- [sodium arsenite results in increased abundance of Arsenic] which results in decreased expression of MIR294 mRNA (PMID 34952004)
- [sodium arsenite results in increased abundance of Arsenic] which results in increased expression of MIR30D mRNA (PMID 34952004)
- [sodium arsenite results in increased abundance of Arsenic] which results in increased expression of MIR328 mRNA (PMID 34952004)
- [sodium arsenite results in increased abundance of Arsenic] which results in increased expression of MIR331 mRNA (PMID 34952004)
- [sodium arsenite results in increased abundance of Arsenic] which results in decreased expression of MIR339 mRNA (PMID 34952004)
- [sodium arsenite results in increased abundance of Arsenic] which results in decreased expression of MIR582 mRNA (PMID 34952004)
- [sodium arsenite results in increased abundance of Arsenic] which results in decreased expression of MIR674 mRNA (PMID 34952004)
- [sodium arsenite results in increased abundance of Arsenic] which results in decreased expression of MIR687 mRNA (PMID 34952004)
- [sodium arsenite results in increased abundance of Arsenic] which results in decreased expression of MIR694 mRNA (PMID 34952004)
- [sodium arsenite results in increased abundance of Arsenic] which results in decreased expression of MIR697 mRNA (PMID 34952004)
- [sodium arsenite results in increased abundance of Arsenic] which results in increased expression of MIR706 mRNA (PMID 34952004)
- [sodium arsenite results in increased abundance of Arsenic] which results in decreased expression of MIR763 mRNA (PMID 34952004)
- [sodium arsenite results in increased abundance of Arsenic] which results in increased secretion of MMP2 protein (PMID 37527016)
- [sodium arsenite results in increased abundance of Arsenic] which results in decreased expression of MRC1 mRNA (PMID 35777461)
- [[lead acetate results in increased abundance of Lead] co-treated with [sodium arsenite results in increased abundance of Arsenic]] results in decreased expression of MSMO1 mRNA (PMID 38157908)
- [[lead acetate results in increased abundance of Lead] co-treated with [sodium arsenite results in increased abundance of Arsenic]] results in decreased expression of MSMO1 protein (PMID 38157908)
- [Cadmium co-treated with Arsenic co-treated with Mercury co-treated with Diclofenac co-treated with flumequine] results in increased expression of MT1 mRNA (PMID 38945390)
- [[lead chloride results in increased abundance of Lead] co-treated with [sodium arsenite results in increased abundance of Arsenic]] results in increased expression of MT1 protein (PMID 32179164)
- [methylmercuric chloride co-treated with [sodium arsenite results in increased abundance of Arsenic]] results in increased expression of MT1 protein (PMID 32179164)
- MT1 protein affects the susceptibility to Arsenic (PMID 10828279)
- [Sodium Selenite co-treated with Cadmium co-treated with Arsenic co-treated with Mercury co-treated with Diclofenac co-treated with flumequine] results in increased expression of MT1 mRNA (PMID 38945390)
- [Cadmium co-treated with Arsenic co-treated with Mercury co-treated with Diclofenac co-treated with flumequine] results in increased expression of MT2 mRNA (PMID 38945390)
- [[lead acetate results in increased abundance of Lead] co-treated with [sodium arsenite results in increased abundance of Arsenic]] results in increased expression of MT2 mRNA (PMID 38157908)
- MT2 protein affects the susceptibility to Arsenic (PMID 10828279)
- [Sodium Selenite co-treated with Cadmium co-treated with Arsenic co-treated with Mercury co-treated with Diclofenac co-treated with flumequine] results in increased expression of MT2 mRNA (PMID 38945390)
- Metformin inhibits the reaction [[sodium arsenate results in increased abundance of Arsenic] which results in increased expression of MTR mRNA] (PMID 37759824)
- Resveratrol inhibits the reaction [[sodium arsenate results in increased abundance of Arsenic] which results in increased expression of MTR mRNA] (PMID 37759824)
- [sodium arsenate results in increased abundance of Arsenic] which results in increased expression of MTR mRNA (PMID 37759824)
- GW 4064 affects the reaction [Arsenic results in decreased expression of MUP8 protein] (PMID 37888683)
- [[lead acetate results in increased abundance of Lead] co-treated with [sodium arsenite results in increased abundance of Arsenic]] results in decreased expression of MVK mRNA (PMID 38157908)
- [[lead acetate results in increased abundance of Lead] co-treated with [sodium arsenite results in increased abundance of Arsenic]] results in decreased expression of MVK protein (PMID 38157908)
- [sodium arsenite results in increased abundance of Arsenic] which affects the expression of MVK mRNA (PMID 38157908)
- [sodium arsenite results in increased abundance of Arsenic] which results in decreased expression of MVK mRNA (PMID 38157908)
